Pathway figure: Accumulation of Arachidonic Acid, Precursor of Pro-Inflammatory Eicosanoids, in Adipose Tissue of Obese Women: Association with Breast Cancer Aggressiveness Indicators
Paper: Accumulation of Arachidonic Acid, Precursor of Pro-Inflammatory Eicosanoids, in Adipose Tissue of Obese Women: Association with Breast Cancer Aggressiveness Indicators. Lobna Ouldamer, et al. Biomedicines. 2022 May;10(5):995. PMC9138452, F4

Caption: Hypothetical scheme: How can arachidonic acid (AA) accumulation in adipose tissue of obese individuals support tumor development and aggressiveness? In a lean individual, adipose tissue supplies to energy demand of tumor by adipocyte lipolysis and FA (Fatty Acid) transfer. In obesity context, the increased AA level of adipose tissue can potentiate the synthesis of PGE2 (by adipocytes and macrophages) and E2 (by adipocytes) providing molecules conducive to tumor proliferation and migration/invasion. Moreover, adipocyte lipolysis increases AA transfer to tumor cells that leads to an AA enrichment of tumor cells and their phospholipid membrane which feeds the pro-tumor AA signaling pathway. All words or arrows in red show an increase in molecules expression or activated/potentiated mechanism. AA: Arachidonic acid; COX-2: Cycloxygenase2; PGE2: Prostaglandine E2; E2: Estradiol; PGER3: Prostaglandine receptor 3; CLS: Crown-Like Structures, FA: Fatty acids. Based on knowledge provided by [,,,].
